(endo-N-8-methyl-8-azabicyclo-(3.2.1)oct-3-yl)-2,3-dihydro-3-isopropyl-2-oxo-1H-benzimidazol-1-carboxamide
Homo sapiens, Comparative Toxicogenomics Database, MeSH C070189

(endo-N-8-methyl-8-azabicyclo-(3.2.1)oct-3-yl)-2,3-dihydro-3-isopropyl-2-oxo-1H-benzimidazol-1-carboxamide results in decreased activity of protein:
- KCNH2 (PMID 28552773)
